PABPC1L2A (Homo sapiens): relations recorded in Comparative Toxicogenomics Database

PABPC1L2A is affected by aflatoxin B1 [PMID 27153756]; benzo[a]pyrene [PMID 27901495]; ethylparaben [PMID 37690743]; valproic acid [PMID 29154799].